Immune System Model (SBML model, repository sybila/biodivine-boolean-models) (part 3 of 3)

Publication: PMID 22871178

- Cell_ILC2_Helminth [cytosol]: level 1 if S_12 = 1 and S_58 = 1 and S_9 = 1; otherwise 0
   inputs: IL33 [cytosol] (activates), IL25 [cytosol] (activates), Cell_ILC2_Healthy [cytosol] (activates)
   IL-25 and IL-33 primarily target ILC2s
- Cell_B_Healthy [cytosol]: level 1 if S_43 = 1 or S_70 = 1 and S_132 = 1; otherwise 0
   inputs: Merozoites_PF [cytosol] (activates), Param_HealthyState5 [cytosol] (activates), Cell_B_Healthy [cytosol] (activates)
   Merozoites activate B cells
- Cell_Monocytes_EBOV [cytosol]: level 1 if S_31 = 1 and (S_55 = 1 or S_106 = 1); otherwise 0
   inputs: PV_EBOV [cytosol] (activates), Virus_EBOV [extracellular] (activates), Cell_Monocytes_Healthy [cytosol] (activates)
- Cell_B_Helminth [cytosol]: level 1 if S_70 = 1 and S_65 = 1 and S_59 = 1; otherwise 0
   inputs: Cell_B_Healthy [cytosol] (activates), IL13 [cytosol] (activates), IL4 [cytosol] (activates)
   IL13 and IL4 consituitively activate B cells
- IL23 [cytosol]: level 1 if S_47 = 1; otherwise 0
   inputs: Cell_Macrophage_Mtb [cytosol] (activates)
   Activated macrophages produce IL23
- Cell_Macrophage_HIV [cytosol]: level 1 if S_30 = 1 and (S_153 = 1 or S_158 = 1); otherwise 0
   inputs: PV_HIV [cytosol] (activates), Virus_HIV [extracellular] (activates), Cell_Macrophage_Healthy [cytosol] (activates)
   Macrophage HIV is activated by HIV when Healthy macrophage cells are active.
- Cell_Keratinocytes_Healthy [cytosol]: level 1 if S_102 = 1; otherwise 0
   inputs: epithelial_set [extracellular] (activates)
- Cell_Treg_PF [cytosol]: level 1 if S_49 = 1 and S_133 = 1; otherwise 0
   inputs: Cell_Th1_PF [cytosol] (activates), Cell_CD4_Naive [cytosol] (activates)
   PF Treg cells is activated by Plasmodium Falciparum Th1 cells when CD4 Healthy is active.
- Cell_LC_Healthy [cytosol]: level 1 if S_100 = 1; otherwise 0
   inputs: Param_HealthyState11 [cytosol] (activates)
- Cell_Th2_IAV [cytosol]: level 1 if S_49 = 1 and S_60 = 1 and not (S_115 = 1); otherwise 0
   inputs: IL10 [cytosol] (inhibits), Cell_Dendritic_IAV [cytosol] (activates), Cell_CD4_Naive [cytosol] (activates)
- PV_IAV [cytosol]: level 1 if S_80 = 1 and not (S_64 = 1 or S_124 = 1 or S_13 = 1) or S_118 = 1 and not (S_64 = 1 or S_124 = 1 or S_13 = 1); otherwise 0
   inputs: PV_IAV [cytosol] (activates), Cell_Macrophage_IAV [cytosol] (inhibits), Cell_Epithelial_IAV [cytosol] (activates), IgG [cytosol] (inhibits), IgA [cytosol] (inhibits)
   The primary targets for influenza viruses are the epithelial cells that line the respiratory tract and which initiate an antiviral immune response upon detection of the virus.
- IL17A [cytosol]: level 1 if S_26 = 1; otherwise 0
   inputs: Cell_Th17_CandidaAlbicans [cytosol] (activates)
   Th17 cells are a distinct IL-17-producing Th subset
- NO [cytosol]: level 1 if S_56 = 1 and S_1 = 1 or S_52 = 1 and S_122 = 1 or S_95 = 1 or S_52 = 1 and S_133 = 1; otherwise 0
   inputs: Cell_Neutrophil_Leishmania [cytosol] (activates), Cell_Macrophage_PF [cytosol] (activates), IFNg [cytosol] (activates), Cell_Th1_PF [cytosol] (activates), Cell_Macrophage_Leishmania [cytosol] (activates), Cell_Th1_Leishmania [cytosol] (activates)
   NO is a product of macrophages activated by cytokines, microbial compounds or both.
- IgE [cytosol]: level 1 if S_72 = 1; otherwise 0
   inputs: Cell_B_Helminth [cytosol] (activates)
   IgE is synthesised by plasma cells. IgE's main function is immunity to parasites such as helminths like Schistosoma mansoni, Trichinella spiralis, and Fasciola hepatica. IgE is utilized during immune defense against certain protozoan parasites such as Plasmodium falciparum.
- IL6 [cytosol]: level 1 if S_124 = 1 or S_47 = 1 or S_71 = 1 or S_39 = 1 or S_118 = 1 or S_56 = 1 or S_108 = 1; otherwise 0
   inputs: Cell_Monocytes_EBOV [cytosol] (activates), Cell_Macrophage_IAV [cytosol] (activates), Cell_Epithelial_CandidaAlbicans [cytosol] (activates), Cell_Epithelial_IAV [cytosol] (activates), Cell_Macrophage_Leishmania [cytosol] (activates), Cell_Macrophage_Mtb [cytosol] (activates), Cell_Macrophage_EBOV [cytosol] (activates)
   GMCSF induces monocyte and macrophage cytokine production of IL-6, IL-8, G-CSF, M-CSF, TNF, and IL-1b, but less than, for example, LPS.
- Cell_Macrophage_CandidaAlbicans [cytosol]: level 1 if S_30 = 1 and S_146 = 1; otherwise 0
   inputs: Fungi_CandidaAlbicans [extracellular] (activates), Cell_Macrophage_Healthy [cytosol] (activates)
   IL-34 binds to the receptor of M-CSF, thereby stimulating tissue macrophage maturation and differentiation. PRR recognition of C. albicans by macrophages leads to activation of downstream kinasesthat controls metabolism, signal transduction, stress re-sponse and protein fate.
- IL8 [cytosol]: level 1 if S_39 = 1 or S_118 = 1 or S_108 = 1 or S_71 = 1; otherwise 0
   inputs: Cell_Monocytes_EBOV [cytosol] (activates), Cell_Epithelial_IAV [cytosol] (activates), Cell_Epithelial_CandidaAlbicans [cytosol] (activates), Cell_Macrophage_EBOV [cytosol] (activates)
   GMCSF induces monocyte and macrophage cytokine production of IL-6, IL-8, G-CSF, M-CSF, TNF, and IL-1b, but less than, for example, LPS. Human mast cells produce IL-8.
- Cell_Erythrocyte_PF [cytosol]: level 1 if S_101 = 1 and (S_132 = 1 or S_75 = 1 and not (S_132 = 1)); otherwise 0
   inputs: Merozoites_PF [cytosol] (dual effect), Cell_Erythrocyte_Healthy [cytosol] (activates), Sporozoites_PF [extracellular] (activates)
   Plasmodium Falciparum activate Erythrocyte cells.
- Cell_Neutrophil_Healthy [cytosol]: level 1 if S_62 = 1; otherwise 0
   inputs: Param_HealthyState6 [cytosol] (activates)
- Cell_NK_Leishmania [cytosol]: level 1 if S_21 = 1 and S_95 = 1 and S_96 = 1; otherwise 0
   inputs: Cell_NK_Healthy [cytosol] (activates), Cell_Neutrophil_Leishmania [cytosol] (activates), Promastigotes_Leishmania [extracellular] (activates)
- Cell_Mast_Healthy [cytosol]: level 1 if S_100 = 1; otherwise 0
   inputs: Param_HealthyState11 [cytosol] (activates)
- IL15 [cytosol]: level 1 if S_32 = 1 and S_68 = 1 and not (S_115 = 1); otherwise 0
   inputs: Cell_CD8_HIV [cytosol] (activates), IL10 [cytosol] (inhibits), Cell_cDendritic [cytosol] (activates)
- G_CSF [cytosol]: level 1 if S_39 = 1; otherwise 0
   inputs: Cell_Epithelial_CandidaAlbicans [cytosol] (activates)
- iNOS [cytosol]: level 1 if S_122 = 1 and S_56 = 1; otherwise 0
   inputs: IFNg [cytosol] (activates), Cell_Macrophage_Leishmania [cytosol] (activates)
   IFNg activates iNOS when macrophage is active
- Cell_CD8_HPV [cytosol]: level 1 if S_155 = 1 and S_5 = 1; otherwise 0
   inputs: Cell_CD8_HPV [cytosol] (inhibits), Cell_CD8_Naive [cytosol] (activates), Cell_LC_HPV [cytosol] (activates)
- Cell_Neutrophil_Leishmania [cytosol]: level 1 if S_88 = 1 and S_96 = 1; otherwise 0
   inputs: Cell_Neutrophil_Healthy [cytosol] (activates), Promastigotes_Leishmania [extracellular] (activates)
- Cell_Endothelial_Healthy [cytosol]: level 1 if S_100 = 1; otherwise 0
   inputs: Param_HealthyState11 [cytosol] (activates)
- Param_HealthyState8 [cytosol]: level 1 if S_112 = 1; otherwise 0
   inputs: HealthyState [extracellular] (activates)
   HealthyState component activate a parameter node8
- Cell_Th2_Helminth [cytosol]: level 1 if S_59 = 1 and S_24 = 1 and S_49 = 1 and not (S_22 = 1 or S_122 = 1 or S_35 = 1 or S_115 = 1); otherwise 0
   inputs: Cell_Dendritic_Helminth [cytosol] (activates), IFNg [cytosol] (inhibits), IL10 [cytosol] (inhibits), TGFB [cytosol] (inhibits), IL27 [cytosol] (inhibits), Cell_CD4_Naive [cytosol] (activates), IL4 [cytosol] (activates)
   Dendritic cells (DCs) are the only antigen-presenting cell type that has been shown to be indispensable for the initiation of CD4+ T helper 2 (TH2) cell responses
- Param_HealthyState11 [cytosol]: level 1 if not (S_57 = 1 and S_136 = 1); otherwise 0
   inputs: Param_HealthyState10 [cytosol] (inhibits), Param_HealthyState9 [cytosol] (inhibits)
   Healthy State Parameter 9 and 10 activates Healthy State Parameter11
- Cell_Erythrocyte_Healthy [cytosol]: level 1 if S_157 = 1 and not (S_132 = 1); otherwise 0
   inputs: Merozoites_PF [cytosol] (inhibits), erythrocyte_set [extracellular] (activates)
- Cell_CD4_HIV [cytosol]: level 1 if S_49 = 1 and S_120 = 1; otherwise 0
   inputs: Cell_Dendritic_HIV [cytosol] (activates), Cell_CD4_Naive [cytosol] (activates)
- Organ_Failure_EBOV [cytosol]: level 1 if S_111 = 1; otherwise 0
   inputs: Cell_Hepatocytes_EBOV [cytosol] (activates)
   Infected Hepatocytes activates organ failure (liver)
- Cell_Th1_Mtb [cytosol]: level 1 if S_49 = 1 and S_123 = 1 and S_143 = 1 and S_35 = 1 and S_107 = 1 and not (S_115 = 1); otherwise 0
   inputs: IL12 [cytosol] (activates), IL18 [cytosol] (activates), IL10 [cytosol] (inhibits), Cell_CD4_Naive [cytosol] (activates), IL27 [cytosol] (activates), Cell_Dendritic_Mtb [cytosol] (activates)
   Th1 Mtb is produced by Mtb dendritic cells and IL12 in the presence of Healthy CD4 cells.
- Cell_Dendritic_Mtb [cytosol]: level 1 if S_154 = 1 and S_4 = 1 or S_4 = 1 and S_121 = 1; otherwise 0
   inputs: Rep_Mtb [cytosol] (activates), Apoptosis_Macrophage_Mtb [cytosol] (activates), Cell_Dendritic_Healthy [cytosol] (activates)
   Healthy Dendritic cells becomes Mtb dendritic cells when apoptosis of macrophage mtb is active.
- Cell_Macrophage_EBOV [cytosol]: level 1 if S_30 = 1 and (S_55 = 1 or S_106 = 1) and not (S_66 = 1 or S_13 = 1); otherwise 0
   inputs: PV_EBOV [cytosol] (activates), Virus_EBOV [extracellular] (activates), Cell_CD8_EBOV [cytosol] (inhibits), IgG [cytosol] (inhibits), Cell_Macrophage_Healthy [cytosol] (activates)
   Increases in the levels of inflammatory cytokines IFN-γ, IFN-α, interleukin-2 (IL-2), IL-10, and tumor necrosis factor alpha were associated with fatality from Ebola hemorrhagic fever Macrophages is stimulated with EBOV virus
- Cell_NK_HIV [cytosol]: level 1 if S_21 = 1 and S_91 = 1 and S_123 = 1 and S_143 = 1 and S_68 = 1; otherwise 0
   inputs: Cell_NK_Healthy [cytosol] (activates), IL15 [cytosol] (activates), IL12 [cytosol] (activates), Cell_CD8_HIV [cytosol] (activates), IL18 [cytosol] (activates)
- IL1 [cytosol]: level 1 if S_108 = 1 or S_107 = 1 or S_47 = 1 or S_39 = 1; otherwise 0
   inputs: Cell_Epithelial_CandidaAlbicans [cytosol] (activates), Cell_Macrophage_Mtb [cytosol] (activates), IL4 [cytosol] (inhibits), Cell_Macrophage_EBOV [cytosol] (activates), Cell_Dendritic_Mtb [cytosol] (activates)
   GMCSF induces monocyte and macrophage cytokine production of IL-6, IL-8, G-CSF, M-CSF, TNF, and IL-1b, but less than, for example, LPS.
- Cell_Hepatocytes_EBOV [cytosol]: level 1 if S_126 = 1 and S_55 = 1; otherwise 0
   inputs: PV_EBOV [cytosol] (activates), Cell_Hepatocytes_Healthy [cytosol] (activates)
   Hepatocytes is stimulated with EBOV VLPs
- Cell_NK_PF [cytosol]: level 1 if S_156 = 1 and S_133 = 1 and not (S_115 = 1 and S_77 = 1) or S_21 = 1 and S_123 = 1 and S_6 = 1 and not (S_115 = 1 and S_77 = 1); otherwise 0
   inputs: Cell_NK_Healthy [cytosol] (activates), IL12 [cytosol] (activates), Cell_Th1_PF [cytosol] (activates), IL10 [cytosol] (inhibits), Cell_Treg_PF [cytosol] (inhibits), Cell_Dendritic_PF [cytosol] (activates), IL2 [cytosol] (activates)
   Plasmodium Falciparum Dendritic cells and IL12 activate NK PF when healthy NK cells is active
- Cell_Treg_HIV [cytosol]: level 1 if S_49 = 1 and S_128 = 1; otherwise 0
   inputs: Cell_pDendritic_HIV [cytosol] (activates), Cell_CD4_Naive [cytosol] (activates)
- IL10 [cytosol]: level 1 if S_114 = 1 or S_77 = 1 and S_133 = 1 or S_71 = 1 or S_107 = 1 and S_160 = 1 or S_56 = 1 or S_108 = 1 or S_47 = 1 and S_105 = 1 or S_99 = 1 or S_119 = 1 or S_36 = 1; otherwise 0
   inputs: Cell_CD8_Mtb [cytosol] (activates), Cell_Th1_PF [cytosol] (activates), Cell_Treg_PF [cytosol] (activates), Cell_Keratinocytes_HPV [cytosol] (activates), Cell_Treg_HIV [cytosol] (activates), Cell_Macrophage_EBOV [cytosol] (activates), Cell_Monocytes_EBOV [cytosol] (activates), Cell_Treg_IAV [cytosol] (activates), Cell_Macrophage_Leishmania [cytosol] (activates), Cell_Th2_Helminth [cytosol] (activates), Cell_Macrophage_Mtb [cytosol] (activates), Cell_Th1_Mtb [cytosol] (activates), Cell_Dendritic_Mtb [cytosol] (activates)
   T lymphocytes, macrophages are major producers of IL-10 IL-10 is produced by almost all cell types within the innate (including macrophages, monocytes, dendritic cells (DCs), mast cells, neutrophils, eosinophils and natural killer cells) and adaptive (including CD4+ T cells, CD8+ T cells and B cells) immune systems.
- Cell_monocytes_leishmania [cytosol]: level 1 if S_31 = 1 and S_96 = 1; otherwise 0
   inputs: Promastigotes_Leishmania [extracellular] (activates), Cell_Monocytes_Healthy [cytosol] (activates)
- Amastgotes_Leishmania [cytosol]: level 1 if S_56 = 1 and not (S_122 = 1) or S_144 = 1 and not (S_122 = 1); otherwise 0
   inputs: IFNg [cytosol] (inhibits), Cell_Dendritic_Leishmania [cytosol] (activates), Cell_NK_Leishmania [cytosol] (inhibits), Cell_Macrophage_Leishmania [cytosol] (activates)
   Leishmania replicates in macrophages and Dendritic cells
- Cell_Epithelial_IAV [cytosol]: level 1 if S_50 = 1 and (S_80 = 1 or S_20 = 1) and not (S_124 = 1 or S_163 = 1 or S_7 = 1); otherwise 0
   inputs: PV_IAV [cytosol] (activates), Cell_CD8_IAV [cytosol] (inhibits), Cell_Epithelial_Healthy [cytosol] (activates), Cell_NK_IAV [cytosol] (inhibits), Cell_Macrophage_IAV [cytosol] (inhibits), Virus_IAV [extracellular] (activates)
   Influenza virus infect epithelial cells
- Cell_Treg_IAV [cytosol]: level 1 if S_49 = 1 and (S_79 = 1 or S_8 = 1); otherwise 0
   inputs: Cell_Th2_IAV [cytosol] (activates), Cell_CD4_Naive [cytosol] (activates), Cell_Th1_IAV [cytosol] (activates)
- Cell_Dendritic_HIV [cytosol]: level 1 if S_4 = 1 and (S_61 = 1 or S_158 = 1); otherwise 0
   inputs: Cell_LC_HIV [cytosol] (activates), Cell_CD8_HIV [cytosol] (inhibits), Virus_HIV [extracellular] (activates), Cell_Dendritic_Healthy [cytosol] (activates)
   Dendritic HIV is activated by HIV in the presence of Healthy Dendritic cells.
- Apoptosis_Macrophage_Mtb [cytosol]: level 1 if S_159 = 1 and S_47 = 1; otherwise 0
   inputs: TNFa [cytosol] (activates), Cell_Macrophage_Mtb [cytosol] (activates)
   TNFa produced by Mtb macrophage induce macrophage apoptosis.
- IFNg [cytosol]: level 1 if S_94 = 1 and not (S_115 = 1) or S_66 = 1 and not (S_115 = 1) or S_1 = 1 or S_41 = 1 and not (S_115 = 1) or S_26 = 1 and S_146 = 1 or S_133 = 1 or S_164 = 1 or S_108 = 1 and not (S_115 = 1) or S_113 = 1 or S_71 = 1 and not (S_115 = 1) or S_89 = 1 or S_103 = 1 or S_127 = 1 and not (S_115 = 1) or S_68 = 1 or S_19 = 1 and not (S_115 = 1) or S_160 = 1 and not (S_115 = 1) or S_105 = 1 and not (S_115 = 1) or S_8 = 1; otherwise 0
   inputs: Cell_CD8_HPV [cytosol] (activates), Cell_CD8_Mtb [cytosol] (activates), Cell_Th1_PF [cytosol] (activates), Cell_CD8_HIV [cytosol] (activates), Cell_CD4_HIV [cytosol] (activates), IL10 [cytosol] (inhibits), Cell_NK_HPV [cytosol] (activates), Cell_CD8_PF [cytosol] (activates), Cell_Th1_IAV [cytosol] (activates), Cell_Macrophage_EBOV [cytosol] (activates), Cell_Monocytes_EBOV [cytosol] (activates), Cell_Th1_EBOV [cytosol] (activates), Cell_Th17_CandidaAlbicans [cytosol] (activates), Cell_CD8_EBOV [cytosol] (activates), Cell_NK_PF [cytosol] (activates), Cell_NK_Leishmania [cytosol] (activates), Fungi_CandidaAlbicans [extracellular] (activates), Cell_Th1_Leishmania [cytosol] (activates), Cell_Th1_HPV [cytosol] (activates), Cell_Th1_Mtb [cytosol] (activates)
   IL-18 induces IFN-γ production by Th1 cells, T cells, and B cells, in collaboration with IL-12 and by cloned NK cells without help from IL-12
- IL12 [cytosol]: level 1 if S_6 = 1 or S_32 = 1 and S_68 = 1 and not (S_115 = 1) or S_144 = 1 or S_108 = 1 or S_124 = 1 or S_71 = 1 or S_52 = 1 or S_47 = 1 or S_18 = 1 or S_107 = 1; otherwise 0
   inputs: Cell_Monocytes_EBOV [cytosol] (activates), Cell_Macrophage_PF [cytosol] (activates), Cell_Dendritic_EBOV [cytosol] (activates), Cell_CD8_HIV [cytosol] (activates), Cell_Dendritic_Leishmania [cytosol] (activates), IL10 [cytosol] (inhibits), Cell_Macrophage_IAV [cytosol] (activates), Cell_cDendritic [cytosol] (activates), Cell_Dendritic_PF [cytosol] (activates), Cell_Macrophage_Mtb [cytosol] (activates), Cell_Macrophage_EBOV [cytosol] (activates), Cell_Dendritic_Mtb [cytosol] (activates)
   IL-12 as the mandatory molecule secreted by CD40-activated DC
- Cell_Macrophage_IAV [cytosol]: level 1 if S_30 = 1 and S_118 = 1 and not (S_163 = 1); otherwise 0
   inputs: Cell_CD8_IAV [cytosol] (inhibits), Cell_Epithelial_IAV [cytosol] (activates), Cell_Macrophage_Healthy [cytosol] (activates)
- Cell_Macrophage_Helminth [cytosol]: level 1 if S_59 = 1 and S_142 = 1 and S_65 = 1 and S_30 = 1 and not (S_83 = 1) or S_30 = 1 and S_142 = 1 and not (S_83 = 1); otherwise 0
   inputs: Larvae_Helminth [extracellular] (activates), IL13 [cytosol] (activates), IL4 [cytosol] (activates), Cell_Macrophage_Healthy [cytosol] (activates), IgE [cytosol] (inhibits)
   Macrophage activation occurs in response to products derived from or associated with parasitic infections, such as parasitic antigen and interleukins (IL)-4 and -13, and promotes antiparasitic functionalities as well as those involved in tissue repair and remodeling
- Cell_Hepatocytes_Healthy [cytosol]: level 1 if S_112 = 1 or S_162 = 1; otherwise 0
   inputs: HealthyState [extracellular] (activates), Param_HealthyState1 [cytosol] (activates)
- Cell_Th1_HPV [cytosol]: level 1 if S_49 = 1 and S_5 = 1; otherwise 0
   inputs: Cell_LC_HPV [cytosol] (activates), Cell_Th1_HPV [cytosol] (inhibits), Cell_CD4_Naive [cytosol] (activates)
   CCL20 is the most potent inducer of immature LC migration to the skin but also attracts CCR6-positive memory B and T lymphocytes. CXCL9 and CXCL10 are CXCR3 ligands that recruit activated Th1 cells and help establish a local adaptive immune response
- Cell_pDendritic_HIV [cytosol]: level 1 if S_150 = 1 and S_153 = 1; otherwise 0
   inputs: PV_HIV [cytosol] (activates), Cell_pDendritic [cytosol] (activates)
- Cell_Th17_IAV [cytosol]: level 1 if S_49 = 1 and S_80 = 1; otherwise 0
   inputs: PV_IAV [cytosol] (activates), Cell_CD4_Naive [cytosol] (activates)
- Apoptosis_Neutrophil_Mtb [cytosol]: level 1 if S_159 = 1 and S_14 = 1; otherwise 0
   inputs: TNFa [cytosol] (activates), Cell_Neutrophil_Mtb [cytosol] (activates)
   TNFa produced by Mtb neutrophil induce neutrophil apoptosis.
- M_CSF [cytosol]: level 1 if S_23 = 1; otherwise 0
   inputs: GM_CSF [cytosol] (activates)
   GMCSF induces monocyte and macrophage cytokine production of IL-6, IL-8, G-CSF, M-CSF, TNF, and IL-1b, but less than, for example, LPS.
- Merozoites_PF [cytosol]: level 1 if S_87 = 1 and not (S_6 = 1 or S_52 = 1) or S_132 = 1 and not (S_151 = 1 and S_52 = 1 or S_13 = 1 and S_138 = 1 or S_82 = 1 and S_52 = 1 or S_6 = 1 or S_52 = 1); otherwise 0
   inputs: Merozoites_PF [cytosol] (activates), O2 [cytosol] (inhibits), Cell_Macrophage_PF [cytosol] (dual effect), Cell_B_PF [cytosol] (inhibits), IgG [cytosol] (inhibits), Cell_Erythrocyte_PF [cytosol] (activates), NO [cytosol] (inhibits), Cell_Dendritic_PF [cytosol] (inhibits)
   internal PF is activated by Plasmodium Falciparum Erythrocyte
- Cell_Th1_PF [cytosol]: level 1 if S_123 = 1 and (S_49 = 1 and S_6 = 1 or S_52 = 1 and S_49 = 1) and not (S_115 = 1 and S_133 = 1 or S_22 = 1 and S_133 = 1) or S_122 = 1 and (S_133 = 1 or S_113 = 1) and not (S_115 = 1 and S_133 = 1 or S_22 = 1 and S_133 = 1); otherwise 0
   inputs: Cell_Macrophage_PF [cytosol] (activates), IL12 [cytosol] (activates), IFNg [cytosol] (activates), Cell_Th1_PF [cytosol] (dual effect), IL10 [cytosol] (inhibits), Cell_NK_PF [cytosol] (activates), TGFB [cytosol] (inhibits), Cell_CD4_Naive [cytosol] (activates), Cell_Dendritic_PF [cytosol] (activates)
   PF Dendritic cells and IL12 activate Plasmodium Falciparum Th1 cells when CD4 Healthy is active.
- IL17F [cytosol]: level 1 if S_26 = 1; otherwise 0
   inputs: Cell_Th17_CandidaAlbicans [cytosol] (activates)
   Th-17 cells can also express IL-17F, IL-22, and IL-21
- Cell_Mast [cytosol]: level 1 if S_84 = 1 or S_58 = 1; otherwise 0
   inputs: IL33 [cytosol] (activates), IL6 [cytosol] (activates)
   Combination of stem cell factor (SCF) and interleukin-6 (IL-6) significantly promoted proliferation of human mast cells from cord blood CD34+ cells.
- Param_HealthyState10 [cytosol]: level 1 if S_112 = 1; otherwise 0
   inputs: HealthyState [extracellular] (activates)
   HealthyState component activate a parameter node10
- Cell_NKT_Resting [cytosol]: level 1 if S_112 = 1; otherwise 0
   inputs: HealthyState [extracellular] (activates)
- Cell_B_PF [cytosol]: level 1 if S_70 = 1 and (S_132 = 1 or S_133 = 1 or S_138 = 1); otherwise 0
   inputs: Merozoites_PF [cytosol] (activates), Cell_Th1_PF [cytosol] (activates), Cell_B_PF [cytosol] (activates), Cell_B_Healthy [cytosol] (activates)
   Healthy B cells activate Plasmodium Falciparum B cells when Th1 PF is active.
- IFNa [cytosol]: level 1 if S_128 = 1 or S_32 = 1 and S_68 = 1; otherwise 0
   inputs: Cell_pDendritic_HIV [cytosol] (activates), Cell_CD8_HIV [cytosol] (activates), Cell_cDendritic [cytosol] (activates)
- Cell_Dendritic_CandidaAlbicans [cytosol]: level 1 if S_4 = 1 and S_39 = 1; otherwise 0
   inputs: Cell_Th17_CandidaAlbicans [cytosol] (inhibits), Cell_Dendritic_Healthy [cytosol] (activates), Cell_Epithelial_CandidaAlbicans [cytosol] (activates)
   Immature DCs patrol the peripheral tissues beneath mucosal surfaces and are recruited to the site of infection in response to chemokines and antimicrobial peptides (e.gImmature DCs patrol the peripheral tissues beneath mucosal surfaces and are recruited to the site of infection in response to chemokines and antimicrobial peptides (e.g., CCL206-8 and β-defensin respectively), secreted by epithelial cells in response to microbial infection.., CCL206-8 and β-defensin 29,10 respectively), secreted by epithelial cells in response to microbial infection.
- IL21 [cytosol]: level 1 if S_26 = 1 or S_84 = 1; otherwise 0
   inputs: Cell_Th17_CandidaAlbicans [cytosol] (activates), IL6 [cytosol] (activates)
   Interleukin-21 is an IL-2 family cytokine produced by activated T cells to regulate immune responses IL-6 increased IL-21 production by human CD4+ T cells
- IL18 [cytosol]: level 1 if S_47 = 1 or S_32 = 1 and S_68 = 1 and not (S_115 = 1); otherwise 0
   inputs: Cell_CD8_HIV [cytosol] (activates), IL10 [cytosol] (inhibits), Cell_cDendritic [cytosol] (activates), Cell_Macrophage_Mtb [cytosol] (activates)
   IL-18 is produced by many cell types, such as Kupffer cells, keratinocytes, macrophages, dendritic cells, and activated T cells stimulated by LPS.
- Cell_Dendritic_Leishmania [cytosol]: level 1 if S_4 = 1 and S_96 = 1 or S_116 = 1 and S_96 = 1; otherwise 0
   inputs: Cell_monocytes_leishmania [cytosol] (activates), Cell_Dendritic_Healthy [cytosol] (activates), Promastigotes_Leishmania [extracellular] (activates)
   Leishmania activates Dendritic cells
- Param_HealthyState7 [cytosol]: level 1 if S_43 = 1 and S_62 = 1; otherwise 0
   inputs: Param_HealthyState5 [cytosol] (activates), Param_HealthyState6 [cytosol] (activates)
   Healthy State Parameter5 and 6 activates Healthy State Parameter7
- DaughterCells_CandidaAlbicans [cytosol]: level 1 if S_146 = 1 and not (S_81 = 1 or S_134 = 1 or S_25 = 1); otherwise 0
   inputs: IL17A [cytosol] (inhibits), Fungi_CandidaAlbicans [extracellular] (activates), IL22 [cytosol] (inhibits), IL17F [cytosol] (inhibits)
- Vascular_Leakage_EBOV [cytosol]: level 1 if S_122 = 1 and (S_71 = 1 or S_19 = 1 or S_66 = 1 or S_108 = 1) or S_86 = 1 and (S_71 = 1 or S_108 = 1) or S_84 = 1 and (S_71 = 1 or S_108 = 1) or S_159 = 1 and (S_71 = 1 or S_108 = 1); otherwise 0
   inputs: Cell_Monocytes_EBOV [cytosol] (activates), Cell_Th1_EBOV [cytosol] (activates), IL8 [cytosol] (activates), IFNg [cytosol] (activates), IL6 [cytosol] (activates), TNFa [cytosol] (activates), Cell_CD8_EBOV [cytosol] (activates), Cell_Macrophage_EBOV [cytosol] (activates)
- Adult_Helminth [cytosol]: level 1 if S_142 = 1 and not (S_83 = 1 or S_13 = 1 or S_99 = 1); otherwise 0
   inputs: Larvae_Helminth [extracellular] (activates), IgG [cytosol] (inhibits), Cell_Th2_Helminth [cytosol] (inhibits), IgE [cytosol] (inhibits)
   In humans the larvae migrate to the lungs and trachea, from which they are swallowed before maturing into adults in the small intestine. Helminth infections induce strong IgE responses, which in combination with high Ag levels would be expected to lead to allergic symptoms and possibly anaphylaxis
- Cell_pDendritic [cytosol]: level 1 if S_145 = 1; otherwise 0
   inputs: Param_HealthyState7 [cytosol] (activates)
- O2 [cytosol]: level 1 if S_52 = 1 and S_122 = 1; otherwise 0
   inputs: Cell_Macrophage_PF [cytosol] (activates), IFNg [cytosol] (activates)
- Cell_B_EBOV [cytosol]: level 1 if S_70 = 1 and S_18 = 1 and not (S_159 = 1 or S_115 = 1); otherwise 0
   inputs: Cell_Dendritic_EBOV [cytosol] (activates), TNFa [cytosol] (inhibits), IL10 [cytosol] (inhibits), Cell_B_Healthy [cytosol] (activates)
   B cell is activated by dendritic Ebola when Healthy B cells are present.
- PV_HIV [cytosol]: level 1 if S_44 = 1 and not (S_68 = 1 and S_49 = 1) or S_74 = 1 and not (S_68 = 1 and S_49 = 1) or S_153 = 1 and not (S_64 = 1 or S_15 = 1 or S_68 = 1 and S_49 = 1 or S_139 = 1 or S_13 = 1) or S_38 = 1 and not (S_153 = 1); otherwise 0
   inputs: PV_HIV [cytosol] (dual effect), paramPV [extracellular] (activates), Cell_CD4_HIV_infected [cytosol] (activates), Cell_CD8_HIV [cytosol] (inhibits), Cell_Macrophage_HIV [cytosol] (activates), IFNb [cytosol] (inhibits), IFNa [cytosol] (inhibits), IgG [cytosol] (inhibits), Cell_CD4_Naive [cytosol] (inhibits), IgA [cytosol] (inhibits)
- Rep_Mtb [cytosol]: level 1 if S_107 = 1 and not (S_159 = 1 and (S_160 = 1 or S_105 = 1) or S_122 = 1 and (S_160 = 1 or S_105 = 1)) or S_154 = 1 and not (S_159 = 1 and (S_160 = 1 or S_105 = 1) or S_122 = 1 and (S_160 = 1 or S_105 = 1)) or S_14 = 1 and not (S_159 = 1 and (S_160 = 1 or S_105 = 1) or S_122 = 1 and (S_160 = 1 or S_105 = 1)) or S_47 = 1 and not (S_159 = 1 and (S_160 = 1 or S_105 = 1) or S_122 = 1 and (S_160 = 1 or S_105 = 1)); otherwise 0
   inputs: Rep_Mtb [cytosol] (activates), Cell_CD8_Mtb [cytosol] (inhibits), IFNg [cytosol] (inhibits), TNFa [cytosol] (inhibits), Cell_Neutrophil_Mtb [cytosol] (activates), Cell_Th1_Mtb [cytosol] (inhibits), Cell_Macrophage_Mtb [cytosol] (activates), Cell_Dendritic_Mtb [cytosol] (activates)
   Dendritic Mtb, Macrophage Mtb, and Neutrophil Mtb produce replication of Mtb.
- Cell_CD8_Naive [cytosol]: level 1 if S_155 = 1 and not (S_155 = 1) and not (S_153 = 1) or S_112 = 1 and not (S_153 = 1); otherwise 0
   inputs: PV_HIV [cytosol] (inhibits), HealthyState [extracellular] (activates), Cell_CD8_Naive [cytosol] (dual effect)
- IL2 [cytosol]: level 1 if S_133 = 1 or S_8 = 1; otherwise 0
   inputs: Cell_Th1_PF [cytosol] (activates), Cell_Th1_IAV [cytosol] (activates)
   Th1 cells secrete the cytokines interleukin 2 (IL-2), interferon γ (IFN-γ) and tumor necrosis factor β (TNF-β), and are efficient in eliminating intracellular pathogens like Leishmania via macrophage activation.
- TNFa [cytosol]: level 1 if S_71 = 1 or S_52 = 1 or S_47 = 1 and not (S_115 = 1) or S_56 = 1 or S_124 = 1 or S_108 = 1; otherwise 0
   inputs: Cell_Monocytes_EBOV [cytosol] (activates), Cell_Macrophage_PF [cytosol] (activates), IL10 [cytosol] (inhibits), Cell_Macrophage_IAV [cytosol] (activates), Cell_Macrophage_Leishmania [cytosol] (activates), Cell_Macrophage_Mtb [cytosol] (activates), Cell_Macrophage_EBOV [cytosol] (activates)
   GMCSF induces monocyte and macrophage cytokine production of IL-6, IL-8, G-CSF, M-CSF, TNF, and IL-1b, but less than, for example, LPS. Macrophage Mtb activates TNFa.
- Cell_CD8_Mtb [cytosol]: level 1 if S_14 = 1 or S_49 = 1 and S_107 = 1 or S_107 = 1 or S_47 = 1; otherwise 0
   inputs: Cell_Neutrophil_Mtb [cytosol] (activates), Cell_CD4_Naive [cytosol] (activates), Cell_Macrophage_Mtb [cytosol] (activates), Cell_Dendritic_Mtb [cytosol] (activates)
   Healthy CD4 cell becmes CD8 Mtb using Mtb Dendritic cells, Macrophage cells, Neutrophil cells
- Cell_CD8_Leishmania [cytosol]: level 1 if S_155 = 1 and S_117 = 1; otherwise 0
   inputs: Cell_CD8_Naive [cytosol] (activates), Amastgotes_Leishmania [cytosol] (activates)
   Naive cells differentiate into subtypes
- Param_HealthyState1 [cytosol]: level 1 if S_112 = 1; otherwise 0
   inputs: HealthyState [extracellular] (activates)
   HealthyState component activate a parameter node1
- Cell_CD8_IAV [cytosol]: level 1 if S_122 = 1 and S_8 = 1 or S_156 = 1 and S_8 = 1 or S_155 = 1 and S_60 = 1; otherwise 0
   inputs: IFNg [cytosol] (activates), IL10 [cytosol] (inhibits), Cell_CD8_Naive [cytosol] (activates), Cell_Dendritic_IAV [cytosol] (activates), Cell_Th1_IAV [cytosol] (activates), IL2 [cytosol] (activates)
- Cell_CD8_PF [cytosol]: level 1 if S_155 = 1 and S_6 = 1; otherwise 0
   inputs: Cell_CD8_Naive [cytosol] (activates), Cell_Dendritic_PF [cytosol] (activates)
   Healthy CD4 cells activate Plasmodium Falciparum CD8 cells when Dendritic PF is active.